RHEA:64440: glycylglycyl-L-proline(out) + H(+)(out) = glycylglycyl-L-proline(in) + H(+)(in)

Left side:
- glycylglycyl-L-proline [Gly-Gly-Pro zwitterion] (outside): CHEBI:155851; formula C9H15N3O4, charge 0; SMILES [NH3+]CC(=O)NCC(=O)N1CCC[C@H]1C(=O)[O-]
- H(+) [hydron] (outside): CHEBI:15378; formula H, charge 1; SMILES [H+]
Right side:
- glycylglycyl-L-proline [Gly-Gly-Pro zwitterion] (inside): CHEBI:155851; formula C9H15N3O4, charge 0; SMILES [NH3+]CC(=O)NCC(=O)N1CCC[C@H]1C(=O)[O-]
- H(+) [hydron] (inside): CHEBI:15378; formula H, charge 1; SMILES [H+]
Reaction SMILES (left to right): [NH3+]CC(=O)NCC(=O)N1CCC[C@H]1C(=O)[O-].[H+]>>[NH3+]CC(=O)NCC(=O)N1CCC[C@H]1C(=O)[O-].[H+]
Status: approved, transport across a membrane, chemically balanced.
Specific form of: an L-amino acid tripeptide(out) + H(+)(out) = an L-amino acid tripeptide(in) + H(+)(in) (RHEA:64400)

Enzymes curated in Swiss-Prot (5 proteins, 5 organisms):
- Homo sapiens (Human): SLC15A1, Solute carrier family 15 member 1 (P46059; physiological direction left-to-right; experimental; PMID:7896779)
- Canis lupus familiaris (Dog) (Canis familiaris): SLC15A1, Solute carrier family 15 member 1 (Q8WMX5; physiological direction left-to-right; by similarity)
- Mus musculus (Mouse): Slc15a1, Solute carrier family 15 member 1 (Q9JIP7; physiological direction left-to-right; by similarity)
- Oryctolagus cuniculus (Rabbit): SLC15A1, Solute carrier family 15 member 1 (P36836; physiological direction left-to-right; by similarity)
- Rattus norvegicus (Rat): Slc15a1, Solute carrier family 15 member 1 (P51574; physiological direction left-to-right; by similarity)

Literature: PMID:7896779
